# MAP3K20
Organism: Homo sapiens

Complexes listed under this subunit:
- MAP3K20 x2 [PDB; PDB:5hes, PDB:7yaw]